NEK7
Type: protein
Organism: Homo sapiens
Identifier: Q8TDX7
Protein name: Serine/threonine-protein kinase Nek7

Targets:
NEK7 up-regulates the activity of EML4 by phosphorylation at Ser146. PMID 31409757
NEK7 up-regulates the activity of KIF11 by phosphorylation at Ser1033. PMID 29899413
NEK7 up-regulates the activity of KIF14 by phosphorylation at Ser1217, Ser1220, Ser607, Ser1219, Ser56. PMID 28630147
NEK7 up-regulates the quantity of TERF1 by phosphorylation at Ser114. PMID 28216227
NEK7 up-regulates the activity of TERF1 by phosphorylation at Ser114. PMID 28216227
NEK7 stabilizes TERF1 by phosphorylation at Ser114. PMID 28216227
NEK7 down-regulates the activity of EML4 by phosphorylation at Ser144. PMID 31409757